#  tRNA-guanine transglycosylase (Queuine tRNA-ribosyltransferase, tgt, UniProt P0A847)

Organism: Escherichia coli K-12
Cofactors: Zinc (II) ion
EC: 2.4.2.29
Copies in the complex: 3

## Function
Involved in queuine tRNA-ribosyltransferase activity. Exchanges the guanine residue with 7-aminomethyl-7- deazaguanine in tRNAs with GU(N) anticodons (tRNA-Asp, -Asn, -His and -Tyr). After this exchange, a cyclopentendiol moiety is attached to the 7-aminomethyl group of 7-deazaguanine, resulting in the hypermodified nucleoside queuosine (Q) (7-(((4,5-cis- dihydroxy-2-cyclopenten-1-yl)amino)methyl)-7-deazaguanosine).

## Reactions catalysed
7-Aminomethyl-7-carbaguanine + tRNA guanine => 7-aminomethyl-7-deazaguanosine34 in tRNA + Guanine